MNXR173956: AOR

Reaction: Aldehydes (MNXM491164) + 2 Oxidized-ferredoxins (MNXM588581) + H2O (WATER) = Carboxylates (MNXM496984) + 2 Reduced-ferredoxins (MNXM681091)
Not balanced or not checked.
EC numbers: 1.2.7.5 (aldehyde ferredoxin oxidoreductase)

The same reaction in each source database:
- ModelSEED rxn17209 (AOR; 1.2.7.5-RXN.c; aldehyde ferredoxin oxidoreductase; aldehyde:ferredoxin oxidoreductase): H2O + Aldehydes + 2 Oxidized-ferredoxins = 3 H+ + Carboxylates + 2 Reduced-ferredoxins
- ModelSEED rxn17210 (AOR; 1.2.7.5-RXN.p; aldehyde ferredoxin oxidoreductase; aldehyde:ferredoxin oxidoreductase): H2O + Aldehydes + 2 Oxidized-ferredoxins = 3 H+ + Carboxylates + 2 Reduced-ferredoxins
